Pathway: Biosynthesis of secondary metabolites (part 25 of 29)
KEGG reference pathway map01110

Further reactions:
(-)-Menthol <=> (-)-Menthone. Reaction R02177: (-)-Menthol + NADP+ <=> (-)-Menthone + NADPH + H+ [EC 1.1.1.207]. Catalysed by (-)-menthol dehydrogenase (K15094).
alpha-D-Glucose <=> alpha-D-Glucose 6-phosphate. Reaction R02189: Polyphosphate + alpha-D-Glucose <=> Polyphosphate + alpha-D-Glucose 6-phosphate [EC 2.7.1.63]. Catalysed by polyphosphate glucokinase (ppgK, K00886).
Streptomycin 6-phosphate <=> Streptomycin. Reaction R02225: ATP + Streptomycin <=> ADP + Streptomycin 6-phosphate [EC 2.7.1.72]. Catalysed by streptomycin 6-kinase (aphD, strA, K12570).
Streptomycin 6-phosphate <=> Streptomycin. Reaction R02228: Streptomycin 6-phosphate + H2O <=> Streptomycin + Orthophosphate [EC 3.1.3.39]. Catalysed by streptomycin-6-phosphatase (strK, K04342).
N-Acetylornithine <=> N-Acetyl-L-glutamate 5-semialdehyde. Reaction R02283: N-Acetylornithine + 2-Oxoglutarate <=> N-Acetyl-L-glutamate 5-semialdehyde + L-Glutamate [EC 2.6.1.11]. Catalysed by acetylornithine aminotransferase (argD, K00818); acetylornithine/N-succinyldiaminopimelate aminotransferase (argD, K00821).
(S)-2,3,4,5-Tetrahydropyridine-2-carboxylate <=> L-2-Aminoadipate 6-semialdehyde. Reaction R02317: (S)-2,3,4,5-Tetrahydropyridine-2-carboxylate + H2O <=> L-2-Aminoadipate 6-semialdehyde [EC 1.2.1.31, 1.4.1.18]. Catalysed by lysine 6-dehydrogenase (lysDH, K19064).
Links Sinapine and Sinapate. Reaction R02381: Sinapine + H2O <=> Sinapate + Choline [EC 3.1.1.49]. Enzyme: sinapine esterase.
Bilirubin <=> Bilirubin beta-diglucuronide. Reaction R02389: 2 UDP-glucuronate + Bilirubin <=> 2 UDP + Bilirubin beta-diglucuronide [EC 2.4.1.17]. Catalysed by glucuronosyltransferase (UGT, K00699).
Bilirubin beta-diglucuronide <=> D-Urobilinogen. Reaction R04979: Bilirubin beta-diglucuronide + 2 H2O + 3 Reduced acceptor <=> D-Urobilinogen + 2 D-Glucuronate + 3 Acceptor [EC 3.2.1.31, 1.-.-.-]. Catalysed by beta-glucuronidase (uidA, GUSB, K01195).
Links D-Urobilinogen and D-Urobilin. Reaction R00070: 2 D-Urobilinogen + Oxygen <=> 2 D-Urobilin + 2 H2O. Non-enzymatic.
Bilirubin <=> Biliverdin. Reaction R02391: Bilirubin + NAD+ <=> Biliverdin + NADH + H+ [EC 1.3.1.24]. Catalysed by biliverdin reductase (BLVRA, bvdR, K00214); biliverdin reductase / flavin reductase (BLVRB, K05901).
Bilirubin <=> Biliverdin. Reaction R02393: Bilirubin + NADP+ <=> Biliverdin + NADPH + H+ [EC 1.3.1.24]. Catalysed by biliverdin reductase (BLVRA, bvdR, K00214); biliverdin reductase / flavin reductase (BLVRB, K05901).
Bilirubin <=> Biliverdin. Reaction R02394: 2 Bilirubin + Oxygen <=> 2 Biliverdin + 2 H2O [EC 1.3.3.5]. Catalysed by bilirubin oxidase (K08100).
Cinnamaldehyde <=> Cinnamoyl-CoA. Reaction R02506: Cinnamaldehyde + CoA + NADP+ <=> Cinnamoyl-CoA + NADPH + H+ [EC 1.2.1.44]. Catalysed by cinnamoyl-CoA reductase (CCR, K09753).
(+)-Neomenthol <=> (-)-Menthone. Reaction R02548: (+)-Neomenthol + NADP+ <=> (-)-Menthone + NADPH + H+ [EC 1.1.1.208]. Catalysed by (+)-neomenthol dehydrogenase (K15095).
Prunasin <=> Mandelonitrile. Reaction R02558: Prunasin + H2O <=> Mandelonitrile + D-Glucose [EC 3.2.1.118, 3.2.1.21]. Catalysed by beta-glucosidase (K01188); beta-glucosidase (bglX, K05349); beta-glucosidase (bglB, K05350); prunasin beta-glucosidase (PH, K13032).
Long-chain aldehyde <=> Long-chain acyl-CoA. Reaction R02620: Long-chain aldehyde + CoA + NADP+ <=> Long-chain acyl-CoA + NADPH + H+ [EC 1.2.1.50, 1.2.1.-]. Catalysed by fatty acyl-CoA reductase (acr1, K28140).
Long-chain acyl-CoA <=> Long-chain fatty acid. Reaction R09450: Long-chain acyl-CoA + H2O <=> Long-chain fatty acid + CoA [EC 3.1.2.2]. Catalysed by acyl-coenzyme A thioesterase 1/2/4 (ACOT1_2_4, K01068); acyl-coenzyme A thioesterase THEM4 (THEM4, CTMP, K16339); acyl-coenzyme A thioesterase 7 (ACOT7, K17360); acyl-coenzyme A thioesterase THEM5 (THEM5, K22554).
Reaction R09474: Long-chain acyl-CoA <=> Wax ester [EC 2.3.1.20]. Catalysed by wax-ester synthase / diacylglycerol O-acyltransferase (WSD1, K15406); diacylglycerol/phytol O-acyltransferase (PES, K27538).
Long-chain acyl-CoA <=> Long-chain alcohol. Reaction R10104: Long-chain acyl-CoA + 2 NADPH + 2 H+ <=> Long-chain alcohol + 2 NADP+ + CoA [EC 1.2.1.84]. Catalysed by alcohol-forming fatty acyl-CoA reductase (FAR, K13356); alcohol-forming fatty acyl-CoA reductase (acrB, K28138); alcohol-forming fatty acyl-CoA reductase (fcrA, K28139).
Long-chain alcohol <=> Wax ester. Reaction R13459: Long-chain acyl-CoA + Long-chain alcohol <=> CoA + Wax ester [EC 2.3.1.75]. Catalysed by wax synthase / diacylglycerol O-acyltransferase (tgs, wax-dgat, K00635); wax-ester synthase / diacylglycerol O-acyltransferase (WSD1, K15406); long-chain-alcohol O-fatty-acyltransferase (K28799).
Long-chain acyl-CoA <=> Long-chain alcohol. Reaction R13539: Long-chain acyl-CoA + 2 NADH + 2 H+ <=> Long-chain alcohol + 2 NAD+ + CoA [EC 1.2.1.108]. Catalysed by alcohol-forming fatty acyl-CoA reductase (NADH) (FAR, K28384).
N6-Acetyl-LL-2,6-diaminoheptanedioate <=> LL-2,6-Diaminoheptanedioate. Reaction R02733: N6-Acetyl-LL-2,6-diaminoheptanedioate + H2O <=> Acetate + LL-2,6-Diaminoheptanedioate [EC 3.5.1.47]. Catalysed by N-acetyldiaminopimelate deacetylase (dapL, K05823).
dTDP-6-deoxy-beta-L-talose <=> dTDP-4-dehydro-beta-L-rhamnose. Reaction R02776: dTDP-6-deoxy-beta-L-talose + NADP+ <=> dTDP-4-dehydro-beta-L-rhamnose + NADPH + H+ [EC 1.1.1.134, 1.1.1.344]. Catalysed by dTDP-6-deoxy-L-talose 4-dehydrogenase [NAD(P)+] (tal, K19652).
Tropine <=> Tropinone. Reaction R02832: Tropine + NADP+ <=> Tropinone + NADPH + H+ [EC 1.1.1.206]. Catalysed by tropinone reductase I (TR1, K08081).
Tropinone <=> Pseudotropine. Reaction R06734: Tropinone + NADPH + H+ <=> Pseudotropine + NADP+ [EC 1.1.1.236]. Catalysed by tropinone reductase II (TR2, K05354).
Links Nicotine and 1-Methylpyrrolinium + Nicotinate. Reaction R02861: Nicotine + CO2 + H+ <=> 1-Methylpyrrolinium + Nicotinate.
Reaction R08426: Nicotinate <=> 3,6-Dihydronicotinic acid.
Reaction R09051: 3,6-Dihydronicotinic acid <=> 3,6-Dihydropyridine.
Links 3,6-Dihydropyridine and Anatabine. Reaction R06779: Nicotinate + 3,6-Dihydropyridine <=> Anatabine + CO2.
Bergaptol <=> Bergapten. Reaction R02882: S-Adenosyl-L-methionine + Bergaptol <=> S-Adenosyl-L-homocysteine + Bergapten [EC 2.1.1.69]. Catalysed by 5-hydroxyfuranocoumarin 5-O-methyltransferase (BMT, K21550).
(R,R)-Butane-2,3-diol <=> (R)-Acetoin. Reaction R02946: (R,R)-Butane-2,3-diol + NAD+ <=> (R)-Acetoin + NADH + H+ [EC 1.1.1.4]. Catalysed by (R,R)-butanediol dehydrogenase / meso-butanediol dehydrogenase / diacetyl reductase (BDH, butB, K00004); meso-butanediol dehydrogenase / (S,S)-butanediol dehydrogenase / diacetyl reductase (butA, budC, K03366); alcohol / (R,R)-butanediol / aldehyde dehydrogenase (adh, K28615).
Prunasin <=> Amygdalin. Reaction R02985: Prunasin + D-Glucose <=> Amygdalin + H2O [EC 3.2.1.117, 3.2.1.21]. Catalysed by beta-glucosidase (K01188); beta-glucosidase (bglX, K05349); beta-glucosidase (bglB, K05350); amygdalin beta-glucosidase (AH, K13031).
(S)-3-Hydroxybutanoyl-CoA <=> Crotonoyl-CoA. Reaction R03026: (S)-3-Hydroxybutanoyl-CoA <=> Crotonoyl-CoA + H2O [EC 4.2.1.150, 4.2.1.17]. Catalysed by enoyl-CoA hydratase (paaF, echA, K01692); short-chain-enoyl-CoA hydratase (crt, K01715); 3-hydroxyacyl-CoA dehydrogenase / enoyl-CoA hydratase / 3-hydroxybutyryl-CoA epimerase (fadJ, K01782); 3-hydroxyacyl-CoA dehydrogenase / enoyl-CoA hydratase / 3-hydroxybutyryl-CoA epimerase / enoyl-CoA isomerase (fadB, K01825); enoyl-CoA hydratase (ECHS1, K07511); enoyl-CoA hydratase / 3-hydroxyacyl-CoA dehydrogenase / 3,2-trans-enoyl-CoA isomerase (EHHADH, K07514); enoyl-CoA hydratase / long-chain 3-hydroxyacyl-CoA dehydrogenase (HADHA, K07515); enoyl-CoA hydratase/3-hydroxyacyl-CoA dehydrogenase (MFP2, K10527).
Sinapine <=> 1-O-Sinapoyl-beta-D-glucose. Reaction R03075: D-Glucose + Sinapine <=> 1-O-Sinapoyl-beta-D-glucose + Choline [EC 2.3.1.91]. Catalysed by serine carboxypeptidase-like 19 (SCPL19, SNG2, K09756).
(S)-2-Methylbutanoyl-CoA <=> 2-Methylbut-2-enoyl-CoA. Reaction R03172: (S)-2-Methylbutanoyl-CoA + Acceptor <=> 2-Methylbut-2-enoyl-CoA + Reduced acceptor [EC 1.3.8.1, 1.3.8.5, 1.3.8.7]. Catalysed by butyryl-CoA dehydrogenase (ACADS, bcd, K00248); acyl-CoA dehydrogenase (ACADM, acd, K00249); short-chain 2-methylacyl-CoA dehydrogenase (ACADSB, K09478); short-chain 2-methylacyl-CoA dehydrogenase (acdH, K11410).
Links (S)-2-Methylbutanoyl-CoA and CoA. Reaction R03174: (S)-2-Methylbutanoyl-CoA + Enzyme N6-(dihydrolipoyl)lysine <=> CoA + [Dihydrolipoyllysine-residue (2-methylpropanoyl)transferase] S-(2-methylbutanoyl)dihydrolipoyllysine [EC 2.3.1.168]. Catalysed by 2-oxoisovalerate dehydrogenase E2 component (dihydrolipoyl transacylase) (DBT, bkdB, K09699).
(2E,6E)-Farnesol <=> 2-trans,6-trans-Farnesal. Reaction R03264: (2E,6E)-Farnesol + NADP+ <=> 2-trans,6-trans-Farnesal + NADPH + H+ [EC 1.1.1.216]. Catalysed by NADP+-dependent farnesol dehydrogenase (FOHSDR, K15890).
(R)-3-(4-Hydroxyphenyl)lactate <=> 3-(4-Hydroxyphenyl)pyruvate. Reaction R03337: (R)-3-(4-Hydroxyphenyl)lactate + NAD+ <=> 3-(4-Hydroxyphenyl)pyruvate + NADH + H+ [EC 1.1.1.110, 1.1.1.237]. Catalysed by hydroxycarboxylate dehydrogenase B (hcxB, K13574); hydroxyphenylpyruvate reductase (HPPR, K18606); aromatic 2-oxoacid reductase (fldH, K23109).
(R)-3-(4-Hydroxyphenyl)lactate <=> 3-(4-Hydroxyphenyl)pyruvate. Reaction R03339: (R)-3-(4-Hydroxyphenyl)lactate + NADP+ <=> 3-(4-Hydroxyphenyl)pyruvate + NADPH + H+ [EC 1.1.1.237]. Catalysed by hydroxycarboxylate dehydrogenase B (hcxB, K13574); hydroxyphenylpyruvate reductase (HPPR, K18606).
Reaction R03353: Lathosterol <=> 5alpha-Cholest-8-en-3beta-ol [EC 5.3.3.5]. Catalysed by cholestenol Delta-isomerase (EBP, K01824).
Tropate + Tropine <=> Atropine. Reaction R03563: Atropine + H2O <=> Tropine + Tropate [EC 3.1.1.10]. Enzyme: tropinesterase.
Calcidiol <=> Vitamin D3. Reaction R03611: Calcidiol + [Oxidized NADPH---hemoprotein reductase] + H2O <=> Vitamin D3 + [Reduced NADPH---hemoprotein reductase] + Oxygen [EC 1.14.14.24]. Catalysed by vitamin D 25-hydroxylase (CYP2R1, K07419).
(3Z)-Phytochromobilin <=> Biliverdin. Reaction R03678: (3Z)-Phytochromobilin + 2 Oxidized ferredoxin <=> Biliverdin + 2 Reduced ferredoxin [EC 1.3.7.4]. Catalysed by phytochromobilin:ferredoxin oxidoreductase (HY2, K08101).
(S,S)-Butane-2,3-diol <=> (S)-Acetoin. Reaction R03707: (S,S)-Butane-2,3-diol + NAD+ <=> (S)-Acetoin + NADH + H+ [EC 1.1.1.76]. Catalysed by meso-butanediol dehydrogenase / (S,S)-butanediol dehydrogenase / diacetyl reductase (butA, budC, K03366); meso-butanediol dehydrogenase / (S,S)-butanediol dehydrogenase / diacetyl reductase (budC, K18009).
2'-Hydroxydihydrodaidzein <=> 2'-Hydroxydaidzein. Reaction R03962: 2'-Hydroxydihydrodaidzein + NADP+ <=> 2'-Hydroxydaidzein + NADPH + H+ [EC 1.3.1.51]. Enzyme: 2'-hydroxydaidzein reductase.
5-Phosphoribosylamine <=> 5'-Phosphoribosylglycinamide. Reaction R04144: ATP + 5-Phosphoribosylamine + Glycine <=> ADP + Orthophosphate + 5'-Phosphoribosylglycinamide [EC 6.3.4.13]. Catalysed by phosphoribosylamine---glycine ligase (purD, K01945); phosphoribosylamine--glycine ligase / phosphoribosylglycinamide formyltransferase / phosphoribosylformylglycinamidine cyclo-ligase (GART, K11787); phosphoribosylamine--glycine ligase / phosphoribosylformylglycinamidine cyclo-ligase (ADE5, K11788); fusion protein PurCD (purCD, K13713).
5'-Phosphoribosylglycinamide <=> 5'-Phosphoribosyl-N-formylglycinamide. Reaction R04325: 10-Formyltetrahydrofolate + 5'-Phosphoribosylglycinamide <=> Tetrahydrofolate + 5'-Phosphoribosyl-N-formylglycinamide [EC 2.1.2.2]. Catalysed by phosphoribosylglycinamide formyltransferase (K00601); phosphoribosylglycinamide/phosphoribosylaminoimidazolecarboxamide formyltransferase (purNH, K01492); phosphoribosylglycinamide formyltransferase 1 (purN, K11175); phosphoribosylamine--glycine ligase / phosphoribosylglycinamide formyltransferase / phosphoribosylformylglycinamidine cyclo-ligase (GART, K11787).
5'-Phosphoribosyl-N-formylglycinamide <=> 2-(Formamido)-N1-(5'-phosphoribosyl)acetamidine. Reaction R04463: ATP + 5'-Phosphoribosyl-N-formylglycinamide + L-Glutamine + H2O <=> ADP + Orthophosphate + 2-(Formamido)-N1-(5'-phosphoribosyl)acetamidine + L-Glutamate [EC 6.3.5.3]. Catalysed by phosphoribosylformylglycinamidine synthase (PFAS, purL, K01952); phosphoribosylformylglycinamidine synthase subunit PurS (purS, K23264); phosphoribosylformylglycinamidine synthase subunit PurQ / glutaminase (purQ, K23265); phosphoribosylformylglycinamidine synthase subunit PurL (purL, K23269); phosphoribosylformylglycinamidine synthase subunit PurSL (purSL, K23270).
2-(Formamido)-N1-(5'-phosphoribosyl)acetamidine <=> Aminoimidazole ribotide. Reaction R04208: ATP + 2-(Formamido)-N1-(5'-phosphoribosyl)acetamidine <=> ADP + Orthophosphate + Aminoimidazole ribotide [EC 6.3.3.1]. Catalysed by phosphoribosylformylglycinamidine cyclo-ligase (purM, K01933); phosphoribosylamine--glycine ligase / phosphoribosylglycinamide formyltransferase / phosphoribosylformylglycinamidine cyclo-ligase (GART, K11787); phosphoribosylamine--glycine ligase / phosphoribosylformylglycinamidine cyclo-ligase (ADE5, K11788).
Aminoimidazole ribotide <=> 5-Carboxyamino-1-(5-phospho-D-ribosyl)imidazole. Reaction R07404: ATP + Aminoimidazole ribotide + HCO3- <=> ADP + Orthophosphate + 5-Carboxyamino-1-(5-phospho-D-ribosyl)imidazole [EC 6.3.4.18]. Catalysed by 5-(carboxyamino)imidazole ribonucleotide synthase (purK, K01589).
Reaction R07405: 5-Carboxyamino-1-(5-phospho-D-ribosyl)imidazole <=> 1-(5-Phospho-D-ribosyl)-5-amino-4-imidazolecarboxylate [EC 5.4.99.18]. Catalysed by 5-(carboxyamino)imidazole ribonucleotide mutase (purE, K01588).
1-(5-Phospho-D-ribosyl)-5-amino-4-imidazolecarboxylate <=> Aminoimidazole ribotide. Reaction R04209: 1-(5-Phospho-D-ribosyl)-5-amino-4-imidazolecarboxylate <=> Aminoimidazole ribotide + CO2 [EC 4.1.1.21]. Catalysed by phosphoribosylaminoimidazole carboxylase / phosphoribosylaminoimidazole-succinocarboxamide synthase (PAICS, K01587); phosphoribosylaminoimidazole carboxylase (ADE2, K11808).
1-(5-Phospho-D-ribosyl)-5-amino-4-imidazolecarboxylate <=> 1-(5'-Phosphoribosyl)-5-amino-4-(N-succinocarboxamide)-imidazole. Reaction R04591: ATP + 1-(5-Phospho-D-ribosyl)-5-amino-4-imidazolecarboxylate + L-Aspartate <=> ADP + Orthophosphate + 1-(5'-Phosphoribosyl)-5-amino-4-(N-succinocarboxamide)-imidazole [EC 6.3.2.6]. Catalysed by phosphoribosylaminoimidazole carboxylase / phosphoribosylaminoimidazole-succinocarboxamide synthase (PAICS, K01587); phosphoribosylaminoimidazole-succinocarboxamide synthase (purC, K01923); fusion protein PurCD (purCD, K13713).
1-(5'-Phosphoribosyl)-5-amino-4-(N-succinocarboxamide)-imidazole <=> 1-(5'-Phosphoribosyl)-5-amino-4-imidazolecarboxamide. Reaction R04559: 1-(5'-Phosphoribosyl)-5-amino-4-(N-succinocarboxamide)-imidazole <=> Fumarate + 1-(5'-Phosphoribosyl)-5-amino-4-imidazolecarboxamide [EC 4.3.2.2]. Catalysed by adenylosuccinate lyase (purB, ADSL, K01756).
1-(5'-Phosphoribosyl)-5-amino-4-imidazolecarboxamide <=> 1-(5'-Phosphoribosyl)-5-formamido-4-imidazolecarboxamide. Reaction R04560: 10-Formyltetrahydrofolate + 1-(5'-Phosphoribosyl)-5-amino-4-imidazolecarboxamide <=> Tetrahydrofolate + 1-(5'-Phosphoribosyl)-5-formamido-4-imidazolecarboxamide [EC 2.1.2.3]. Catalysed by phosphoribosylaminoimidazolecarboxamide formyltransferase / IMP cyclohydrolase (purH, K00602); phosphoribosylglycinamide/phosphoribosylaminoimidazolecarboxamide formyltransferase (purNH, K01492).
1-(5'-Phosphoribosyl)-5-amino-4-imidazolecarboxamide <=> 1-(5'-Phosphoribosyl)-5-formamido-4-imidazolecarboxamide. Reaction R06975: Formate + ATP + 1-(5'-Phosphoribosyl)-5-amino-4-imidazolecarboxamide <=> ADP + Orthophosphate + 1-(5'-Phosphoribosyl)-5-formamido-4-imidazolecarboxamide [EC 6.3.4.23]. Catalysed by 5-formaminoimidazole-4-carboxamide-1-(beta)-D-ribofuranosyl 5'-monophosphate synthetase (purP, K06863).
5'-Phosphoribosylglycinamide <=> 5'-Phosphoribosyl-N-formylglycinamide. Reaction R06974: Formate + ATP + 5'-Phosphoribosylglycinamide <=> ADP + Orthophosphate + 5'-Phosphoribosyl-N-formylglycinamide [EC 6.3.1.21]. Catalysed by phosphoribosylglycinamide formyltransferase 2 (purT, K08289).
(2S,3S)-3-Hydroxy-2-methylbutanoyl-CoA <=> 2-Methylacetoacetyl-CoA. Reaction R04203: (2S,3S)-3-Hydroxy-2-methylbutanoyl-CoA + NAD+ <=> 2-Methylacetoacetyl-CoA + NADH + H+ [EC 1.1.1.178, 1.1.1.35]. Catalysed by 3-hydroxyacyl-CoA dehydrogenase (HADH, K00022); 3-hydroxyacyl-CoA dehydrogenase / enoyl-CoA hydratase / 3-hydroxybutyryl-CoA epimerase (fadJ, K01782); 3-hydroxyacyl-CoA dehydrogenase / enoyl-CoA hydratase / 3-hydroxybutyryl-CoA epimerase / enoyl-CoA isomerase (fadB, K01825); enoyl-CoA hydratase / 3-hydroxyacyl-CoA dehydrogenase / 3,2-trans-enoyl-CoA isomerase (EHHADH, K07514); 3-hydroxyacyl-CoA dehydrogenase / 3-hydroxy-2-methylbutyryl-CoA dehydrogenase (HSD17B10, K08683).
(2S,3S)-3-Hydroxy-2-methylbutanoyl-CoA <=> 2-Methylbut-2-enoyl-CoA. Reaction R04204: (2S,3S)-3-Hydroxy-2-methylbutanoyl-CoA <=> 2-Methylbut-2-enoyl-CoA + H2O [EC 4.2.1.17]. Catalysed by enoyl-CoA hydratase (paaF, echA, K01692); 3-hydroxyacyl-CoA dehydrogenase / enoyl-CoA hydratase / 3-hydroxybutyryl-CoA epimerase (fadJ, K01782); 3-hydroxyacyl-CoA dehydrogenase / enoyl-CoA hydratase / 3-hydroxybutyryl-CoA epimerase / enoyl-CoA isomerase (fadB, K01825); enoyl-CoA hydratase (ECHS1, K07511); enoyl-CoA hydratase / 3-hydroxyacyl-CoA dehydrogenase / 3,2-trans-enoyl-CoA isomerase (EHHADH, K07514); enoyl-CoA hydratase / long-chain 3-hydroxyacyl-CoA dehydrogenase (HADHA, K07515).
Homoisocitrate <=> (Z)-But-1-ene-1,2,4-tricarboxylate. Reaction R04371: Homoisocitrate <=> (Z)-But-1-ene-1,2,4-tricarboxylate + H2O [EC 4.2.1.114, 4.2.1.36]. Catalysed by homoaconitate hydratase (LYS4, K01705); methanogen homoaconitase large subunit (aksD, K16792); methanogen homoaconitase small subunit (aksE, K16793).
N6-Acetyl-LL-2,6-diaminoheptanedioate <=> N-Acetyl-L-2-amino-6-oxopimelate. Reaction R04467: N6-Acetyl-LL-2,6-diaminoheptanedioate + 2-Oxoglutarate <=> N-Acetyl-L-2-amino-6-oxopimelate + L-Glutamate [EC 2.6.1.-]. Catalysed by aminotransferase (patA, K00841).
2-Octaprenyl-6-methoxy-1,4-benzoquinone <=> 2-Octaprenyl-3-methyl-6-methoxy-1,4-benzoquinone. Reaction R04990: 2-Octaprenyl-6-methoxy-1,4-benzoquinone + S-Adenosyl-L-methionine <=> 2-Octaprenyl-3-methyl-6-methoxy-1,4-benzoquinone + S-Adenosyl-L-homocysteine. Catalysed by demethylmenaquinone methyltransferase / 2-methoxy-6-polyprenyl-1,4-benzoquinol methylase (ubiE, K03183).
Links Anabasine and Piperideine. Reaction R05128: Anabasine + CO2 <=> Piperideine + Nicotinate.
Ethanol <=> Acetaldehyde. Reaction R05198: Ethanol + 2 Ferricytochrome c <=> 2 Ferrocytochrome c + Acetaldehyde + 2 H+ [EC 1.1.2.8]. Catalysed by alcohol dehydrogenase (cytochrome c) (exaA, K00114).
Links Streptomycin 6-phosphate and Dihydrostreptomycin 6-phosphate. Reaction R05515: Streptomycin 6-phosphate + NADH + H+ <=> Dihydrostreptomycin 6-phosphate + NAD+.
2-Octaprenyl-3-methyl-5-hydroxy-6-methoxy-1,4-benzoquinone <=> Ubiquinone-8. Reaction R05614: 2-Octaprenyl-3-methyl-5-hydroxy-6-methoxy-1,4-benzoquinone + S-Adenosyl-L-methionine <=> Ubiquinone-8 + S-Adenosyl-L-homocysteine [EC 2.1.1.64]. Catalysed by 2-polyprenyl-6-hydroxyphenyl methylase / 3-demethylubiquinone-9 3-methyltransferase (ubiG, K00568).
dTDP-D-fucose <=> dTDP-4-oxo-6-deoxy-D-glucose. Reaction R05687: dTDP-D-fucose + NADP+ <=> dTDP-4-oxo-6-deoxy-D-glucose + NADPH + H+ [EC 1.1.1.266]. Catalysed by dTDP-4-dehydro-6-deoxyglucose reductase (fcd, K13306).
(-)-Jasmonic acid <=> Methyl jasmonate. Reaction R05759: S-Adenosyl-L-methionine + (-)-Jasmonic acid <=> S-Adenosyl-L-homocysteine + Methyl jasmonate [EC 2.1.1.141]. Catalysed by jasmonate O-methyltransferase (K08241).
10-Deoxysarpagine <=> Vellosimine. Reaction R05827: 10-Deoxysarpagine + NADP+ <=> Vellosimine + NADPH + H+ [EC 1.1.1.273]. Enzyme: vellosimine dehydrogenase.
10-Deoxysarpagine <=> Sarpagine. Reaction R05828: 10-Deoxysarpagine + [Reduced NADPH---hemoprotein reductase] + Oxygen <=> Sarpagine + [Oxidized NADPH---hemoprotein reductase] + H2O [EC 1.14.14.136]. Enzyme: deoxysarpagine hydroxylase.
Divinyl chlorophyllide a <=> Chlorophyllide. Reaction R06272: Divinyl chlorophyllide a + NADPH + H+ <=> Chlorophyllide + NADP+ [EC 1.3.1.75]. Catalysed by divinyl chlorophyllide a 8-vinyl-reductase (DVR, K19073).
Chlorophyllide <=> Protochlorophyllide. Reaction R03845: Chlorophyllide + NADP+ <=> Protochlorophyllide + NADPH + H+ [EC 1.3.1.33]. Catalysed by protochlorophyllide reductase (por, K00218).
Protochlorophyllide <=> Divinylprotochlorophyllide. Reaction R06271: Divinylprotochlorophyllide + 2 H+ <=> Protochlorophyllide. Catalysed by divinyl protochlorophyllide a 8-vinyl-reductase (bchJ, K04036).
Protochlorophyllide <=> Divinylprotochlorophyllide. Reaction R06896: Divinylprotochlorophyllide + NADPH + H+ <=> Protochlorophyllide + NADP+ [EC 1.3.1.75]. Catalysed by divinyl chlorophyllide a 8-vinyl-reductase (DVR, K19073).
Chlorophyllide <=> Chlorophyll a. Reaction R05618: Chlorophyll a + H2O <=> Chlorophyllide + Phytol [EC 3.1.1.14]. Catalysed by chlorophyllase (K08099).
Chlorophyll a <=> Pheophytin a. Reaction R08584: Chlorophyll a + 2 H+ <=> Pheophytin a + Magnesium cation [EC 4.99.1.10]. Catalysed by magnesium dechelatase (SGR, SGRL, K22013).
Chlorophyllide <=> Protochlorophyllide. Reaction R06282: Chlorophyllide + Oxidized ferredoxin + 2 ADP + 2 Orthophosphate <=> Protochlorophyllide + Reduced ferredoxin + 2 ATP + 2 H2O [EC 1.3.7.7]. Catalysed by light-independent protochlorophyllide reductase subunit L (chlL, K04037); light-independent protochlorophyllide reductase subunit N (chlN, K04038); light-independent protochlorophyllide reductase subunit B (chlB, K04039).
Chlorophyllide <=> Chlorophyll a. Reaction R06284: Chlorophyllide + Phytyl diphosphate <=> Chlorophyll a + Diphosphate [EC 2.5.1.62]. Catalysed by chlorophyll/bacteriochlorophyll a synthase (chlG, bchG, K04040).
Chlorophyllide <=> 7(1)-Hydroxychlorophyllide a. Reaction R08203: Chlorophyllide + Oxygen + NADPH + H+ <=> 7(1)-Hydroxychlorophyllide a + H2O + NADP+ [EC 1.14.13.122]. Catalysed by chlorophyllide a oxygenase (CAO, K13600).
7(1)-Hydroxychlorophyllide a <=> Chlorophyllide b. Reaction R08204: 7(1)-Hydroxychlorophyllide a + Oxygen + NADPH + H+ <=> Chlorophyllide b + 2 H2O + NADP+ [EC 1.14.13.122]. Catalysed by chlorophyllide a oxygenase (CAO, K13600).
Chlorophyllide b <=> Chlorophyll b. Reaction R09067: Chlorophyllide b + Phytyl diphosphate <=> Chlorophyll b + Diphosphate [EC 2.5.1.62]. Catalysed by chlorophyll/bacteriochlorophyll a synthase (chlG, bchG, K04040).
Chlorophyll b <=> 7(1)-Hydroxychlorophyll a. Reaction R09069: 7(1)-Hydroxychlorophyll a + NAD+ <=> Chlorophyll b + NADH + H+ [EC 1.1.1.294]. Catalysed by chlorophyll(ide) b reductase (NOL, NYC1, K13606).
7(1)-Hydroxychlorophyll a <=> Chlorophyll a. Reaction R09071: 7(1)-Hydroxychlorophyll a + 2 Reduced ferredoxin + 2 H+ <=> Chlorophyll a + 2 Oxidized ferredoxin + H2O [EC 1.17.7.2]. Catalysed by 7-hydroxymethyl chlorophyll a reductase (HCAR, K18010).
Chlorophyll b <=> 7(1)-Hydroxychlorophyll a. Reaction R09070: 7(1)-Hydroxychlorophyll a + NADP+ <=> Chlorophyll b + NADPH + H+ [EC 1.1.1.294]. Catalysed by chlorophyll(ide) b reductase (NOL, NYC1, K13606).
Chlorophyllide b <=> Chlorophyll b. Reaction R09068: Chlorophyll b + H2O <=> Chlorophyllide b + Phytol [EC 3.1.1.14]. Catalysed by chlorophyllase (K08099).
7(1)-Hydroxychlorophyllide a <=> Chlorophyllide b. Reaction R08914: 7(1)-Hydroxychlorophyllide a + NAD+ <=> Chlorophyllide b + NADH + H+ [EC 1.1.1.294]. Catalysed by chlorophyll(ide) b reductase (NOL, NYC1, K13606).
